Pak6 (MGI:MGI:2679420)
Organism: Mus musculus
Type: Gene Ontology causal activity model

Annotated activities:
- Pak6 acts causally upstream of or within neuron projection extension (occurs in medial preoptic area; occurs in interneuron) [mutant phenotype: PMID 29117290]
- Pak6 acts causally upstream of or within learning [genetic interaction: PMID 23593460]
- Pak6 acts causally upstream of or within locomotory behavior [genetic interaction: PMID 23593460]
- Pak6 acts causally upstream of or within neuron projection arborization (occurs in medial preoptic area; occurs in interneuron) [mutant phenotype: PMID 29117290]
- Pak6 acts causally upstream of or within memory [genetic interaction: PMID 18675265]